2-oxo-acid reductase
Rhea reaction RHEA:23664

Enzyme classification: EC 1.1.99.30, 2-oxo-acid reductase
Equation: a (2R)-2-hydroxycarboxylate + A = a 2-oxocarboxylate + AH2
Left side:
- a (2R)-2-hydroxycarboxylate [(2R)-2-hydroxy monocarboxylic acid anion]: CHEBI:58314; formula C2H2O3R, charge -1; SMILES [1*][C@@H](O)C(=O)[O-]
- A [hydrogen acceptor]: CHEBI:13193; formula R, charge 0; SMILES *
Right side:
- a 2-oxocarboxylate [2-oxo monocarboxylic acid anion]: CHEBI:35179; formula C2O3R, charge -1; SMILES [1*]C(=O)C(=O)[O-]
- AH2 [hydrogen donor]: CHEBI:17499; formula H2R, charge 0; SMILES [H]*[H]
Reaction SMILES (left to right): [1*][C@@H](O)C(=O)[O-].*>>[1*]C(=O)C(=O)[O-].[H]*[H]
Status: approved, chemically balanced.
Gene Ontology function: GO:0033719 (2R)-oxo-acid reductase activity
Cross-references: MetaCyc 1.1.99.30-RXN; KEGG R07155
General form of 5 reaction(s):
- a (2R)-2-hydroxycarboxylate + a quinone = a 2-oxocarboxylate + a quinol (RHEA:11272)
- (R)-lactate + A = pyruvate + AH2 (RHEA:15089)
- a (2R)-2-hydroxycarboxylate + NAD(+) = a 2-oxocarboxylate + NADH + H(+) (RHEA:35643)
- a (2R)-2-hydroxycarboxylate + NADP(+) = a 2-oxocarboxylate + NADPH + H(+) (RHEA:35735)
- a (2R)-2-hydroxycarboxylate + FAD + H(+) = a 2-oxocarboxylate + FADH2 (RHEA:82511)

Enzymes curated in Swiss-Prot (1 proteins, 1 organisms):
- Proteus hauseri: 2-oxo-acid reductase (Q9R4Y1; experimental; PMID:8026480)

Literature: PMID:8026480
